A KEGG reference pathway (all organisms) (part 2 of 2)

## Further reactions
Pyruvate => Acetyl-CoA. Reaction R10866: Pyruvate + CoA + Oxidized flavodoxin <=> Acetyl-CoA + CO2 + Reduced flavodoxin [EC 1.2.8.1, 1.2.7.-]. Catalysed by pyruvate-ferredoxin/flavodoxin oxidoreductase (por, nifJ, K03737); pyruvate synthase (flavodoxin) subunit A (porA, K28726); pyruvate synthase (flavodoxin) subunit B (porB, K28727); pyruvate synthase (flavodoxin) subunit C (porC, K28728); pyruvate synthase (flavodoxin) subunit D (porD, K28729).
(S)-2-Acetolactate => (R)-Acetoin. Reaction R02948: (S)-2-Acetolactate <=> (R)-Acetoin + CO2 [EC 4.1.1.5]. Catalysed by acetolactate decarboxylase (alsD, budA, K01575).
Links (R)-Acetoin and Acetyl-CoA. Reaction R13177: (R)-Acetoin + CoA + NAD+ <=> Acetaldehyde + Acetyl-CoA + NADH + H+ [EC 2.3.1.190]. Enzyme: acetoin dehydrogenase system.
3-Methyl-2-oxobutanoic acid => 2-Methylpropanoyl-CoA. Reaction R01210: 3-Methyl-2-oxobutanoic acid + CoA + NAD+ <=> 2-Methylpropanoyl-CoA + CO2 + NADH + H+ [EC 1.2.1.25]. Catalysed by 2-oxoisovalerate dehydrogenase E1 component subunit alpha (BCKDHA, bkdA1, K00166); 2-oxoisovalerate dehydrogenase E1 component subunit beta (BCKDHB, bkdA2, K00167); dihydrolipoyl dehydrogenase (DLD, lpd, K00382); 2-oxoisovalerate dehydrogenase E2 component (dihydrolipoyl transacylase) (DBT, bkdB, K09699); 2-oxoisovalerate dehydrogenase E1 component (bkdA, K11381).
3-Methyl-2-oxobutanoic acid => 2-Methylpropanoyl-CoA. Reaction R07160: 3-Methyl-2-oxobutanoic acid + CoA + 2 Oxidized ferredoxin <=> 2-Methylpropanoyl-CoA + CO2 + 2 Reduced ferredoxin + H+ [EC 1.2.7.7]. Catalysed by 2-oxoisovalerate ferredoxin oxidoreductase alpha subunit (vorA, K00186); 2-oxoisovalerate ferredoxin oxidoreductase beta subunit (vorB, K00187); 2-oxoisovalerate ferredoxin oxidoreductase delta subunit (vorD, K00188); 2-oxoisovalerate/pyruvate ferredoxin oxidoreductase gamma subunit (vorG, porG, K00189).
L-Valine => (E)-2-Methylpropanal oxime. Reaction R08663: L-Valine + 2 Oxygen + 2 [Reduced NADPH---hemoprotein reductase] <=> (E)-2-Methylpropanal oxime + 2 [Oxidized NADPH---hemoprotein reductase] + CO2 + 3 H2O [EC 1.14.14.38]. Catalysed by valine N-monooxygenase (CYP79D1_2, K13401).
2-Oxobutanoate => Propanoyl-CoA. Reaction R01199: 2 Oxidized ferredoxin + 2-Oxobutanoate + CoA <=> 2 Reduced ferredoxin + Propanoyl-CoA + CO2 + 2 H+ [EC 1.2.7.1]. Catalysed by pyruvate ferredoxin oxidoreductase alpha subunit (porA, K00169); pyruvate ferredoxin oxidoreductase beta subunit (porB, K00170); pyruvate ferredoxin oxidoreductase delta subunit (porD, K00171); pyruvate ferredoxin oxidoreductase gamma subunit (porC, porG, K00172); 2-oxoisovalerate/pyruvate ferredoxin oxidoreductase gamma subunit (vorG, porG, K00189).
2-Oxobutanoate <=> (S)-2-Aminobutanoate. Reaction R10991: (S)-2-Aminobutanoate + 2-Oxoglutarate <=> 2-Oxobutanoate + L-Glutamate [EC 2.6.1.42]. Catalysed by branched-chain amino acid aminotransferase (ilvE, K00826).
2-Oxobutanoate <=> (S)-2-Aminobutanoate. Reaction R10992: L-Alanine + 2-Oxobutanoate <=> Pyruvate + (S)-2-Aminobutanoate [EC 2.6.1.44]. Catalysed by alanine-glyoxylate transaminase / (R)-3-amino-2-methylpropionate-pyruvate transaminase (AGXT2, K00827).
(S)-3-Methyl-2-oxopentanoic acid => (S)-2-Methylbutanoyl-CoA. Reaction R03171: (S)-3-Methyl-2-oxopentanoic acid + CoA + NAD+ <=> (S)-2-Methylbutanoyl-CoA + CO2 + NADH + H+ [EC 1.2.1.25]. Catalysed by 2-oxoisovalerate dehydrogenase E1 component subunit alpha (BCKDHA, bkdA1, K00166); 2-oxoisovalerate dehydrogenase E1 component subunit beta (BCKDHB, bkdA2, K00167); dihydrolipoyl dehydrogenase (DLD, lpd, K00382); 2-oxoisovalerate dehydrogenase E2 component (dihydrolipoyl transacylase) (DBT, bkdB, K09699); 2-oxoisovalerate dehydrogenase E1 component (bkdA, K11381).
(S)-3-Methyl-2-oxopentanoic acid => (S)-2-Methylbutanoyl-CoA. Reaction R08567: (S)-3-Methyl-2-oxopentanoic acid + CoA + 2 Oxidized ferredoxin <=> (S)-2-Methylbutanoyl-CoA + CO2 + 2 Reduced ferredoxin + H+ [EC 1.2.7.7]. Catalysed by 2-oxoisovalerate ferredoxin oxidoreductase alpha subunit (vorA, K00186); 2-oxoisovalerate ferredoxin oxidoreductase beta subunit (vorB, K00187); 2-oxoisovalerate ferredoxin oxidoreductase delta subunit (vorD, K00188); 2-oxoisovalerate/pyruvate ferredoxin oxidoreductase gamma subunit (vorG, porG, K00189).
L-Isoleucine => (E)-2-Methylbutanal oxime. Reaction R09403: L-Isoleucine + 2 Oxygen + 2 [Reduced NADPH---hemoprotein reductase] <=> (E)-2-Methylbutanal oxime + 2 [Oxidized NADPH---hemoprotein reductase] + CO2 + 3 H2O [EC 1.14.14.39]. Catalysed by isoleucine N-monooxygenase (CYP79D3_4, K14984).
Oxaloacetate <=> L-Aspartate. Reaction R00355: L-Aspartate + 2-Oxoglutarate <=> Oxaloacetate + L-Glutamate [EC 2.6.1.1]. Catalysed by aspartate aminotransferase, chloroplastic (ASP5, K00811); aspartate aminotransferase (aspB, K00812); aspartate aminotransferase (aspC, K00813); aspartate aminotransferase (yhdR, K11358); aspartate aminotransferase, cytoplasmic (GOT1, AAT2, K14454); aspartate aminotransferase, mitochondrial (GOT2, K14455).
alpha-Isopropylmalate => (2R,3S)-3-Isopropylmalate. Reaction R10170: (2R,3S)-3-Isopropylmalate <=> alpha-Isopropylmalate [EC 4.2.1.33]. Catalysed by 3-isopropylmalate dehydratase (LEU1, K01702); 3-isopropylmalate/(R)-2-methylmalate dehydratase large subunit (leuC, IPMI-L, K01703); 3-isopropylmalate/(R)-2-methylmalate dehydratase small subunit (leuD, IPMI-S, K01704); 3-isopropylmalate/methylthioalkylmalate dehydratase small subunit (MAM-IS, IPMI2, K21359).
(2R,3S)-3-Isopropylmalate => 4-Methyl-2-oxopentanoate. Reaction R10052: (2R,3S)-3-Isopropylmalate + NAD+ <=> 4-Methyl-2-oxopentanoate + CO2 + NADH + H+ [EC 1.1.1.85]. Catalysed by 3-isopropylmalate dehydrogenase (leuB, IMDH, K00052); 3-isopropylmalate/methylthioalkylmalate dehydrogenase (MAM-D, IMDH3, K21360).
4-Methyl-2-oxopentanoate <=> L-Leucine. Reaction R01090: L-Leucine + 2-Oxoglutarate <=> 4-Methyl-2-oxopentanoate + L-Glutamate [EC 2.6.1.42, 2.6.1.6, 2.6.1.67]. Catalysed by branched-chain amino acid aminotransferase (ilvE, K00826).
Links L-Leucine and 3-Methylbutyraldehyde oxime. Reaction R08664: L-Leucine + 2 Oxygen + 2 NADPH + 2 H+ <=> 3-Methylbutyraldehyde oxime + 3 H2O + 2 NADP+ + CO2 [EC 1.14.13.-].
4-Methyl-2-oxopentanoate => 3-Methylbutanoyl-CoA. Reaction R01651: 4-Methyl-2-oxopentanoate + CoA + NAD+ <=> 3-Methylbutanoyl-CoA + CO2 + NADH + H+ [EC 1.2.1.25]. Catalysed by 2-oxoisovalerate dehydrogenase E1 component subunit alpha (BCKDHA, bkdA1, K00166); 2-oxoisovalerate dehydrogenase E1 component subunit beta (BCKDHB, bkdA2, K00167); dihydrolipoyl dehydrogenase (DLD, lpd, K00382); 2-oxoisovalerate dehydrogenase E2 component (dihydrolipoyl transacylase) (DBT, bkdB, K09699); 2-oxoisovalerate dehydrogenase E1 component (bkdA, K11381).
4-Methyl-2-oxopentanoate => 3-Methylbutanoyl-CoA. Reaction R08566: 4-Methyl-2-oxopentanoate + CoA + 2 Oxidized ferredoxin <=> 3-Methylbutanoyl-CoA + CO2 + 2 Reduced ferredoxin + H+ [EC 1.2.7.7]. Catalysed by 2-oxoisovalerate ferredoxin oxidoreductase alpha subunit (vorA, K00186); 2-oxoisovalerate ferredoxin oxidoreductase beta subunit (vorB, K00187); 2-oxoisovalerate ferredoxin oxidoreductase delta subunit (vorD, K00188); 2-oxoisovalerate/pyruvate ferredoxin oxidoreductase gamma subunit (vorG, porG, K00189).
L-Alanine <=> Pyruvate. Reaction R00369: L-Alanine + Glyoxylate <=> Pyruvate + Glycine [EC 2.6.1.44, 2.6.1.-]. Catalysed by alanine-glyoxylate transaminase / (R)-3-amino-2-methylpropionate-pyruvate transaminase (AGXT2, K00827); alanine-glyoxylate transaminase / serine-glyoxylate transaminase / serine-pyruvate transaminase (AGXT, K00830); 2-aminoadipate transaminase (LYSN, K05825); glutamate--glyoxylate aminotransferase (GGAT, K14272).
L-Alanine <=> Pyruvate. Reaction R00400: L-Alanine + Oxaloacetate <=> Pyruvate + L-Aspartate [EC 2.6.1.12]. Enzyme: alanine---oxo-acid transaminase.
L-Tryptophan => Indole-3-acetaldehyde oxime. Reaction R08160: L-Tryptophan + 2 [Reduced NADPH---hemoprotein reductase] + 2 Oxygen <=> Indole-3-acetaldehyde oxime + 2 [Oxidized NADPH---hemoprotein reductase] + CO2 + 3 H2O [EC 1.14.14.156]. Catalysed by tryptophan N-monooxygenase (CYP79B1_2, K11812); tryptophan N-monooxygenase (CYP79B3, K11813).
Indole-3-acetaldehyde oxime => S-(Indolylmethylthiohydroximoyl)-L-cysteine. Reaction R08168: Indole-3-acetaldehyde oxime + L-Cysteine + NADPH + Oxygen + H+ <=> S-(Indolylmethylthiohydroximoyl)-L-cysteine + NADP+ + 2 H2O [EC 1.14.14.45]. Catalysed by aromatic aldoxime N-monooxygenase (CYP83B1, K11818).
S-(Indolylmethylthiohydroximoyl)-L-cysteine => Indolylmethylthiohydroximate. Reaction R08170: S-(Indolylmethylthiohydroximoyl)-L-cysteine + H2O <=> Indolylmethylthiohydroximate + Pyruvate + Ammonia [EC 4.4.1.-]. Catalysed by S-alkyl-thiohydroximate lyase SUR1 (SUR1, RTY, K11819).
Indolylmethylthiohydroximate => Indolylmethyl-desulfoglucosinolate. Reaction R08164: Indolylmethylthiohydroximate + UDP-glucose <=> Indolylmethyl-desulfoglucosinolate + UDP [EC 2.4.1.195]. Catalysed by N-hydroxythioamide S-beta-glucosyltransferase (UGT74B1, K11820).
Indolylmethyl-desulfoglucosinolate => Glucobrassicin. Reaction R08167: Indolylmethyl-desulfoglucosinolate + 3'-Phosphoadenylyl sulfate <=> Glucobrassicin + Adenosine 3',5'-bisphosphate [EC 2.8.2.24]. Catalysed by aromatic desulfoglucosinolate sulfotransferase (ST5A, SOT16, K11821).
4-Methylthio-2-oxobutanoic acid <=> L-Methionine. Reaction R08618: L-Methionine + 2-Oxo acid <=> 4-Methylthio-2-oxobutanoic acid + L-Amino acid [EC 2.6.1.88]. Catalysed by methionine transaminase (BCAT4, K21346).
4-Methylthio-2-oxobutanoic acid => 2-(2'-Methylthio)ethylmalic acid. Reaction R08619: 4-Methylthio-2-oxobutanoic acid + Acetyl-CoA + H2O <=> 2-(2'-Methylthio)ethylmalic acid + CoA [EC 2.3.3.17]. Catalysed by methylthioalkylmalate synthase 1 (MAM1, IMS3, K15741); methylthioalkylmalate synthase 3 (MAM3, IMS2, K15742).
Reaction R08620: 2-(2'-Methylthio)ethylmalic acid <=> 3-(2'-Methylthio)ethylmalic acid [EC 4.2.1.170]. Catalysed by 3-isopropylmalate/(R)-2-methylmalate dehydratase large subunit (leuC, IPMI-L, K01703); 3-isopropylmalate/methylthioalkylmalate dehydratase small subunit (MAM-IS, IPMI2, K21359).
3-(2'-Methylthio)ethylmalic acid => 2-Oxo-5-methylthiopentanoic acid. Reaction R08621: 3-(2'-Methylthio)ethylmalic acid + NAD+ <=> 2-Oxo-5-methylthiopentanoic acid + CO2 + NADH + H+ [EC 1.1.1.-]. Catalysed by 3-isopropylmalate/methylthioalkylmalate dehydrogenase (MAM-D, IMDH3, K21360).
Links 2-Oxo-5-methylthiopentanoic acid and Homomethionine. Reaction R08622: 2-Oxo-5-methylthiopentanoic acid + L-Amino acid <=> Homomethionine + 2-Oxo acid [EC 2.6.1.-]. Catalysed by branched-chain amino acid aminotransferase (ilvE, K00826).
Homomethionine => 4-Methylthiobutanaldoxime. Reaction R08665: Homomethionine + 2 [Reduced NADPH---hemoprotein reductase] + 2 Oxygen <=> 4-Methylthiobutanaldoxime + 2 [Oxidized NADPH---hemoprotein reductase] + CO2 + 3 H2O [EC 1.14.14.42]. Catalysed by homomethionine N-monooxygenase (CYP79F1, K12154).
4-Methylthiobutanaldoxime => S-(4-Methylthiobutylthiohydroximoyl)-L-cysteine. Reaction R08666: 4-Methylthiobutanaldoxime + L-Cysteine + [Reduced NADPH---hemoprotein reductase] + Oxygen <=> S-(4-Methylthiobutylthiohydroximoyl)-L-cysteine + [Oxidized NADPH---hemoprotein reductase] + 2 H2O [EC 1.14.14.43]. Catalysed by (methylthio)alkanaldoxime N-monooxygenase (CYP83A1, K12156).
S-(4-Methylthiobutylthiohydroximoyl)-L-cysteine => 4-Methylthiobutylthiohydroximate. Reaction R08667: S-(4-Methylthiobutylthiohydroximoyl)-L-cysteine + H2O <=> 4-Methylthiobutylthiohydroximate + Pyruvate + Ammonia [EC 4.4.1.-]. Catalysed by S-alkyl-thiohydroximate lyase SUR1 (SUR1, RTY, K11819).
4-Methylthiobutylthiohydroximate => 3-Methylthiopropyl-desulfoglucosinolate. Reaction R08668: 4-Methylthiobutylthiohydroximate + UDP-glucose <=> 3-Methylthiopropyl-desulfoglucosinolate + UDP [EC 2.4.1.195]. Catalysed by N-hydroxythioamide S-beta-glucosyltransferase (UGT74B1, K11820).
Links 3-Methylthiopropyl-desulfoglucosinolate and Glucoiberverin. Reaction R08669: 3-Methylthiopropyl-desulfoglucosinolate + 3'-Phosphoadenylyl sulfate <=> Glucoiberverin + Adenosine 3',5'-bisphosphate [EC 2.8.2.-]. Catalysed by aromatic desulfoglucosinolate sulfotransferase (ST5A, SOT16, K11821).
2-Oxo-5-methylthiopentanoic acid => 2-(3'-Methylthio)propylmalic acid. Reaction R08623: 2-Oxo-5-methylthiopentanoic acid + Acetyl-CoA + H2O <=> 2-(3'-Methylthio)propylmalic acid + CoA [EC 2.3.3.17]. Catalysed by methylthioalkylmalate synthase 1 (MAM1, IMS3, K15741); methylthioalkylmalate synthase 3 (MAM3, IMS2, K15742).
Reaction R08624: 2-(3'-Methylthio)propylmalic acid <=> 3-(3'-Methylthio)propylmalic acid [EC 4.2.1.170]. Catalysed by 3-isopropylmalate/(R)-2-methylmalate dehydratase large subunit (leuC, IPMI-L, K01703); 3-isopropylmalate/methylthioalkylmalate dehydratase small subunit (MAM-IS, IPMI2, K21359).
Links 3-(3'-Methylthio)propylmalic acid and 2-Oxo-6-methylthiohexanoic acid. Reaction R08625: 3-(3'-Methylthio)propylmalic acid + NAD+ <=> 2-Oxo-6-methylthiohexanoic acid + CO2 + NADH + H+ [EC 1.1.1.-]. Catalysed by 3-isopropylmalate/methylthioalkylmalate dehydrogenase (MAM-D, IMDH3, K21360).
Links 2-Oxo-6-methylthiohexanoic acid and Dihomomethionine. Reaction R08626: 2-Oxo-6-methylthiohexanoic acid + L-Amino acid <=> Dihomomethionine + 2-Oxo acid [EC 2.6.1.-]. Catalysed by branched-chain amino acid aminotransferase (ilvE, K00826).
Dihomomethionine => 5-Methylthiopentanaldoxime. Reaction R08670: Dihomomethionine + 2 [Reduced NADPH---hemoprotein reductase] + 2 Oxygen <=> 5-Methylthiopentanaldoxime + 2 [Oxidized NADPH---hemoprotein reductase] + CO2 + 3 H2O [EC 1.14.14.42]. Catalysed by homomethionine N-monooxygenase (CYP79F1, K12154).
2-Oxo-6-methylthiohexanoic acid => 2-(4'-Methylthio)butylmalic acid. Reaction R08627: 2-Oxo-6-methylthiohexanoic acid + Acetyl-CoA + H2O <=> 2-(4'-Methylthio)butylmalic acid + CoA [EC 2.3.3.17]. Catalysed by methylthioalkylmalate synthase 3 (MAM3, IMS2, K15742).
Reaction R08628: 2-(4'-Methylthio)butylmalic acid <=> 3-(4'-Methylthio)butylmalic acid [EC 4.2.1.170]. Catalysed by 3-isopropylmalate/(R)-2-methylmalate dehydratase large subunit (leuC, IPMI-L, K01703); 3-isopropylmalate/methylthioalkylmalate dehydratase small subunit (MAM-IS, IPMI2, K21359).
3-(4'-Methylthio)butylmalic acid => 2-Oxo-7-methylthioheptanoic acid. Reaction R08629: 3-(4'-Methylthio)butylmalic acid + NAD+ <=> 2-Oxo-7-methylthioheptanoic acid + CO2 + NADH + H+ [EC 1.1.1.-]. Catalysed by 3-isopropylmalate/methylthioalkylmalate dehydrogenase (MAM-D, IMDH3, K21360).
Links 2-Oxo-7-methylthioheptanoic acid and Trihomomethionine. Reaction R08630: 2-Oxo-7-methylthioheptanoic acid + L-Amino acid <=> Trihomomethionine + 2-Oxo acid [EC 2.6.1.-].
Trihomomethionine => 6-Methylthiohexanaldoxime. Reaction R08672: Trihomomethionine + 2 [Reduced NADPH---hemoprotein reductase] + 2 Oxygen <=> 6-Methylthiohexanaldoxime + 2 [Oxidized NADPH---hemoprotein reductase] + CO2 + 3 H2O [EC 1.14.14.42]. Catalysed by homomethionine N-monooxygenase (CYP79F1, K12154).
2-Oxo-7-methylthioheptanoic acid => 2-(5'-Methylthio)pentylmalic acid. Reaction R08631: 2-Oxo-7-methylthioheptanoic acid + Acetyl-CoA + H2O <=> 2-(5'-Methylthio)pentylmalic acid + CoA [EC 2.3.3.17]. Catalysed by methylthioalkylmalate synthase 3 (MAM3, IMS2, K15742).
Reaction R08634: 2-(5'-Methylthio)pentylmalic acid <=> 3-(5'-Methylthio)pentylmalic acid [EC 4.2.1.170]. Catalysed by 3-isopropylmalate/(R)-2-methylmalate dehydratase large subunit (leuC, IPMI-L, K01703); 3-isopropylmalate/methylthioalkylmalate dehydratase small subunit (MAM-IS, IPMI2, K21359).
3-(5'-Methylthio)pentylmalic acid => 2-Oxo-8-methylthiooctanoic acid. Reaction R08636: 3-(5'-Methylthio)pentylmalic acid + NAD+ <=> 2-Oxo-8-methylthiooctanoic acid + CO2 + NADH + H+ [EC 1.1.1.-]. Catalysed by 3-isopropylmalate/methylthioalkylmalate dehydrogenase (MAM-D, IMDH3, K21360).
Links 2-Oxo-8-methylthiooctanoic acid and Tetrahomomethionine. Reaction R08638: 2-Oxo-8-methylthiooctanoic acid + L-Amino acid <=> Tetrahomomethionine + 2-Oxo acid [EC 2.6.1.-].
Tetrahomomethionine => 7-Methylthioheptanaldoxime. Reaction R08673: Tetrahomomethionine + 2 [Reduced NADPH---hemoprotein reductase] + 2 Oxygen <=> 7-Methylthioheptanaldoxime + 2 [Oxidized NADPH---hemoprotein reductase] + CO2 + 3 H2O [EC 1.14.14.42]. Catalysed by homomethionine N-monooxygenase (CYP79F1, K12154).
2-Oxo-8-methylthiooctanoic acid => 2-(6'-Methylthio)hexylmalic acid. Reaction R08640: 2-Oxo-8-methylthiooctanoic acid + Acetyl-CoA + H2O <=> 2-(6'-Methylthio)hexylmalic acid + CoA [EC 2.3.3.17]. Catalysed by methylthioalkylmalate synthase 3 (MAM3, IMS2, K15742).
Reaction R08641: 2-(6'-Methylthio)hexylmalic acid <=> 3-(6'-Methylthio)hexylmalic acid [EC 4.2.1.170]. Catalysed by 3-isopropylmalate/(R)-2-methylmalate dehydratase large subunit (leuC, IPMI-L, K01703); 3-isopropylmalate/methylthioalkylmalate dehydratase small subunit (MAM-IS, IPMI2, K21359).
3-(6'-Methylthio)hexylmalic acid => 2-Oxo-9-methylthiononanoic acid. Reaction R08642: 3-(6'-Methylthio)hexylmalic acid + NAD+ <=> 2-Oxo-9-methylthiononanoic acid + CO2 + NADH + H+ [EC 1.1.1.-]. Catalysed by 3-isopropylmalate/methylthioalkylmalate dehydrogenase (MAM-D, IMDH3, K21360).
Links 2-Oxo-9-methylthiononanoic acid and Pentahomomethionine. Reaction R08643: 2-Oxo-9-methylthiononanoic acid + L-Amino acid <=> Pentahomomethionine + 2-Oxo acid [EC 2.6.1.-].
Pentahomomethionine => 8-Methylthiooctanaldoxime. Reaction R08674: Pentahomomethionine + 2 [Reduced NADPH---hemoprotein reductase] + 2 Oxygen <=> 8-Methylthiooctanaldoxime + 2 [Oxidized NADPH---hemoprotein reductase] + CO2 + 3 H2O [EC 1.14.14.42]. Catalysed by homomethionine N-monooxygenase (CYP79F1, K12154); homomethionine N-monooxygenase (CYP79F2, K12155).
2-Oxo-9-methylthiononanoic acid => 2-(7'-Methylthio)heptylmalic acid. Reaction R08644: 2-Oxo-9-methylthiononanoic acid + Acetyl-CoA + H2O <=> 2-(7'-Methylthio)heptylmalic acid + CoA [EC 2.3.3.17]. Catalysed by methylthioalkylmalate synthase 3 (MAM3, IMS2, K15742).
Reaction R08645: 2-(7'-Methylthio)heptylmalic acid <=> 3-(7'-Methylthio)heptylmalic acid [EC 4.2.1.170]. Catalysed by 3-isopropylmalate/(R)-2-methylmalate dehydratase large subunit (leuC, IPMI-L, K01703); 3-isopropylmalate/methylthioalkylmalate dehydratase small subunit (MAM-IS, IPMI2, K21359).
3-(7'-Methylthio)heptylmalic acid => 2-Oxo-10-methylthiodecanoic acid. Reaction R08646: 3-(7'-Methylthio)heptylmalic acid + NAD+ <=> 2-Oxo-10-methylthiodecanoic acid + CO2 + NADH + H+ [EC 1.1.1.-]. Catalysed by 3-isopropylmalate/methylthioalkylmalate dehydrogenase (MAM-D, IMDH3, K21360).
Links 2-Oxo-10-methylthiodecanoic acid and Hexahomomethionine. Reaction R08647: 2-Oxo-10-methylthiodecanoic acid + L-Amino acid <=> Hexahomomethionine + 2-Oxo acid [EC 2.6.1.-].
Hexahomomethionine => 9-Methylthiononanaldoxime. Reaction R08675: Hexahomomethionine + 2 [Reduced NADPH---hemoprotein reductase] + 2 Oxygen <=> 9-Methylthiononanaldoxime + 2 [Oxidized NADPH---hemoprotein reductase] + CO2 + 3 H2O [EC 1.14.14.42]. Catalysed by homomethionine N-monooxygenase (CYP79F1, K12154); homomethionine N-monooxygenase (CYP79F2, K12155).
4-Methylthiobutyl-desulfoglucosinolate => Glucoerucin. Reaction R08671: 4-Methylthiobutyl-desulfoglucosinolate + 3'-Phosphoadenylyl sulfate <=> Glucoerucin + Adenosine 3',5'-bisphosphate [EC 2.8.2.-]. Catalysed by aromatic desulfoglucosinolate sulfotransferase (ST5A, SOT16, K11821).
L-Phenylalanine => (E)-Phenylacetaldoxime. Reaction R09578: L-Phenylalanine + 2 Oxygen + 2 [Reduced NADPH---hemoprotein reductase] <=> (E)-Phenylacetaldoxime + 2 [Oxidized NADPH---hemoprotein reductase] + CO2 + 3 H2O [EC 1.14.14.40]. Catalysed by phenylalanine N-monooxygenase (CYP79A2, K12153).
(E)-Phenylacetaldoxime => S-(Phenylacetothiohydroximoyl)-L-cysteine. Reaction R10670: (E)-Phenylacetaldoxime + L-Cysteine + NADPH + Oxygen + H+ <=> S-(Phenylacetothiohydroximoyl)-L-cysteine + NADP+ + 2 H2O [EC 1.14.14.45, 1.14.-.-]. Catalysed by aromatic aldoxime N-monooxygenase (CYP83B1, K11818).
S-(Phenylacetothiohydroximoyl)-L-cysteine => Phenylacetothiohydroximate. Reaction R08654: S-(Phenylacetothiohydroximoyl)-L-cysteine + H2O <=> Phenylacetothiohydroximate + Pyruvate + Ammonia [EC 4.4.1.-]. Catalysed by S-alkyl-thiohydroximate lyase SUR1 (SUR1, RTY, K11819).
Phenylacetothiohydroximate => Benzyl-desulfoglucosinolate. Reaction R03213: UDP-glucose + Phenylacetothiohydroximate <=> UDP + Desulfoglucotropeolin [EC 2.4.1.195]. Catalysed by N-hydroxythioamide S-beta-glucosyltransferase (UGT74B1, K11820).
Links Benzyl-desulfoglucosinolate and Glucotropaeolin. Reaction R03214: 3'-Phosphoadenylyl sulfate + Desulfoglucotropeolin <=> Adenosine 3',5'-bisphosphate + Glucotropaeolin [EC 2.8.2.24]. Catalysed by aromatic desulfoglucosinolate sulfotransferase (ST5A, SOT16, K11821).
Links L-Phenylalanine and Phenylpyruvate. Reaction R10499: L-Phenylalanine + 2-Oxo acid <=> Phenylpyruvate + L-Amino acid [EC 2.6.1.-].
L-Tyrosine => (E)-4-Hydroxyphenylacetaldoxime. Reaction R10671: L-Tyrosine + 2 Oxygen + 2 [Reduced NADPH---hemoprotein reductase] <=> (E)-4-Hydroxyphenylacetaldehyde oxime + 2 [Oxidized NADPH---hemoprotein reductase] + 3 H2O + CO2 [EC 1.14.14.36]. Catalysed by tyrosine N-monooxygenase (CYP79A1, K13027).
(E)-4-Hydroxyphenylacetaldoxime => S-(Hydroxyphenylacetothiohydroximoyl)-L-cysteine. Reaction R10672: (E)-4-Hydroxyphenylacetaldehyde oxime + L-Cysteine + NADPH + Oxygen + H+ <=> S-(Hydroxyphenylacetothiohydroximoyl)-L-cysteine + NADP+ + 2 H2O [EC 1.14.14.45]. Catalysed by aromatic aldoxime N-monooxygenase (CYP83B1, K11818).
S-(Hydroxyphenylacetothiohydroximoyl)-L-cysteine => p-Hydroxyphenylacetothiohydroximate. Reaction R08660: S-(Hydroxyphenylacetothiohydroximoyl)-L-cysteine + H2O <=> p-Hydroxyphenylacetothiohydroximate + Pyruvate + Ammonia [EC 4.4.1.-]. Catalysed by S-alkyl-thiohydroximate lyase SUR1 (SUR1, RTY, K11819).
Links p-Hydroxyphenylacetothiohydroximate and p-Hydroxybenzyldesulphoglucosinolate. Reaction R08661: p-Hydroxyphenylacetothiohydroximate + UDP-glucose <=> p-Hydroxybenzyldesulphoglucosinolate + UDP [EC 2.4.1.195]. Enzyme: N-hydroxythioamide S-beta-glucosyltransferase.
p-Hydroxybenzyldesulphoglucosinolate => Sinalbin. Reaction R08662: p-Hydroxybenzyldesulphoglucosinolate + 3'-Phosphoadenylyl sulfate <=> Sinalbin + Adenosine 3',5'-bisphosphate [EC 2.8.2.-]. Catalysed by aromatic desulfoglucosinolate sulfotransferase (ST5A, SOT16, K11821).

## Other orthologs on the map
pyruvate dehydrogenase (NADP+) (PNO, K21682) [EC 1.2.1.51]

## Other compounds on the map
Glucoberteroin (C08401)
Glucocochlearin (C08407)
Gluconasturtiin (C08417)
Glucoputranjivin (C08418)
Glucolesquerellin (C17250)
7-Methylthioheptyl glucosinolate (C17252)
8-Methylthiooctyl glucosinolate (C17254)
2-Methylpropyl glucosinolate (C17256)

Name of this pathway: 2-Oxocarboxylic acid metabolism
KEGG reference pathway map01210

## Modules
Valine/isoleucine biosynthesis, pyruvate => valine / 2-oxobutanoate => isoleucine (M00019)
Ornithine biosynthesis, glutamate => ornithine (M00028)
Glucosinolate biosynthesis, tryptophan => glucobrassicin (M00370)
Lysine biosynthesis, mediated by LysW, 2-aminoadipate => lysine (M00031)
Lysine degradation, lysine => saccharopine => acetoacetyl-CoA (M00032)
Ectoine biosynthesis, aspartate => ectoine (M00033)
Citrate cycle, first carbon oxidation, oxaloacetate => 2-oxoglutarate (M00010)
Citrate cycle, second carbon oxidation, 2-oxoglutarate => oxaloacetate (M00011)
Lysine biosynthesis, 2-oxoglutarate => 2-oxoadipate (M00433)
Ornithine biosynthesis, mediated by LysW, glutamate => ornithine (M00763)
Isoleucine biosynthesis, pyruvate => 2-oxobutanoate (M00535)
2-Oxocarboxylic acid chain extension, 2-oxoglutarate => 2-oxoadipate => 2-oxopimelate => 2-oxosuberate (M00608)
Leucine biosynthesis, 2-oxoisovalerate => 2-oxoisocaproate (M00432)
Pyruvate oxidation, pyruvate => acetyl-CoA (M00307)

## Related pathways
Citrate cycle (TCA cycle) (map00020)
Arginine biosynthesis (map00220)
Alanine, aspartate and glutamate metabolism (map00250)
Glycine, serine and threonine metabolism (map00260)
Cysteine and methionine metabolism (map00270)
Valine, leucine and isoleucine biosynthesis (map00290)
Lysine biosynthesis (map00300)
Lysine degradation (map00310)
Pyruvate metabolism (map00620)
Propanoate metabolism (map00640)
Methane metabolism (map00680)
Glucosinolate biosynthesis (map00966)
